Reactions and enzymes of one metabolic pathway
1. geranyl diphosphate = (S)-limonene + diphosphate
   enzyme: 7-epi-sesquithujene synthase (EC 4.2.3.101); sesquithujene synthase (EC 4.2.3.102); 2-methylisoborneol synthase (EC 4.2.3.118); myrcene synthase (EC 4.2.3.15) [Arabidopsis thaliana TPS24, TPS10]; (4S)-limonene synthase (EC 4.2.3.16); no enzyme assigned
   note: (-)-(4S)-limonene synthase; natural substrates
   ids: KEGG R02013; MetaCyc 4.2.3.16-RXN; SABIO-RK 15979,2050; BRENDA BR22831,BS398891
2. (4S)-limonene + dioxygen + reduced [NADPH-hemoprotein reductase] = (-)-trans-carveol + H2O + oxidized [NADPH-hemoprotein reductase]
   enzyme: (S)-limonene 6-monooxygenase (EC 1.14.14.51) [Homo sapiens CYP2C9, CYP2C19]
   note: natural substrates, generic, protein
   ids: MetaCyc --LIMONENE-6-MONOOXYGENASE-RXN
3. (-)-trans-carveol + NADP+ = (-)-carvone + NADPH + H+
   enzyme: no enzyme assigned; carveol dehydrogenase (EC 1.1.1.243); 2-alkenal reductase (NADP+) (EC 1.3.1.102)
   note: natural substrates
   ids: KEGG R03114; MetaCyc CARVEOL-DEHYDROGENASE-RXN; SABIO-RK 2951; BRENDA BR29279
Gene names in square brackets are Swiss-Prot proteins with that EC number.

Pathway: (4R)-carvone biosynthesis (MetaCyc pathway; reactions matched in BKMS-react)